Automatic matches of the figure's words to Homo sapiens gene names (unchecked): LTA, RELA, SET, SI, TH, CRADD, BAX, TP53, CFLAR, HRK, CYCS, FAS, CAPS, TES, BAD
Automatic matches of the figure's words to Mus musculus gene names (unchecked): Lta, Rela, Set, Th, Cradd, Bax, Cflar, bd, Hrk, Cycs, Fas, Tes, ti, Bad

Caption: Pathway representation of apoptosis and cell cycle created with PathVisio based on transcriptomic data obtained from colon and SI organoids after 72 h exposure to different concentrations of 5-FU (10, 100 and 1000 µM). Blue colour represents downregulation and red colour represents upregulation. Colour gradient is based on the DEGs log2FC and indicates the strength of modulation
Paper: New insights into the mechanisms underlying 5-fluorouracil-induced intestinal toxicity based on transcriptomic and metabolomic responses in human intestinal organoids. Daniela Rodrigues, et al. Arch Toxicol. 2021;95(8):2691-2718. PMC8298376, F5
Pathway figure: New insights into the mechanisms underlying 5-fluorouracil-induced intestinal toxicity based on transcriptomic and metabolomic responses in human intestinal organoids
